THEM6 (Homo sapiens): relations recorded in Comparative Toxicogenomics Database
This database curates links between chemicals and genes. Its gene-to-gene pairs are inferred by rule, often only because both genes are linked to the same chemical, so the cited papers may not show a direct effect.

THEM6 has its expression controlled by PIK3CA [PMID 20453058]; TGFB1 [PMID 30165855].
THEM6 has its state changed by ADIPOQ [PMID 19081562, 27156127]; AKR1C3 [PMID 19010312, 20036328, 27156127]; BMP15 [PMID 22366471, 27156127]; BMP2 [PMID 23313114, 27156127]; CGA [PMID 19501113, 20378682, 22451503, 27156127]; CGB3 [PMID 8263139, 18191855, 19368227, 20130263, 22429990, 22461451 and 2 more]; CGB5 [PMID 8263139, 18191855, 19368227, 20130263, 22429990, 22461451 and 2 more]; CGB8 [PMID 8263139, 18191855, 19368227, 20130263, 22429990, 22461451 and 2 more]; COMT [PMID 15288375, 27156127]; CYP19A1 [PMID 9435150, 16024248, 16030167, 16054388, 16569475, 21259292 and 4 more]; CYP1A1 [PMID 27156127, 31374317]; CYP2C19 [PMID 9714305, 27156127]; ESR1 [PMID 16061840, 27156127]; ESRRA [PMID 20351196, 27156127]; FGF8 [PMID 27156127]; FGF9 [PMID 22798350, 27156127]; FSHB [PMID 8263139, 17028438, 18535249, 19081562, 19501113, 22067323 and 12 more]; GDF9 [PMID 22366471, 27156127]; HSD17B1 [PMID 16054388, 18855374, 27156127]; HSD17B12 [PMID 16166196, 17280614, 17641292, 27156127]; HSD17B2 [PMID 16054388, 27156127]; HSD17B4 [PMID 16054388, 27156127]; HSD17B7 [PMID 16054388, 27156127]; IGF1 [PMID 17656051, 19081562, 21239528, 21315524, 22798350, 23152920 and 2 more]; IGF2 [PMID 24055520, 27156127].
THEM6 has its state changed by LHB [PMID 8263139, 19394185, 23433069, 27156127]; NAMPT [PMID 23315983, 27156127]; PRL [PMID 2943108, 12650681, 27156127]; SULT1E1 [PMID 27156127]; TGFB1 [PMID 18635743, 27156127]; TNF [PMID 16030167, 27156127].
THEM6 is affected by (-)-demecolcine [PMID 23649840]; 17beta-estradiol [PMID 27156127, 30165855]; Bisphenol B [PMID 34186270]; Copper [PMID 20971185, 24690739]; Enterolactone [PMID 19167446]; N(alpha)-methyl-L-tryptophan [PMID 31054353]; S-(1,2-dichlorovinyl)-L-cysteine [PMID 35811015]; Vincristine [PMID 23649840]; aflatoxin B1 [PMID 27153756]; benzo[a]pyrene [PMID 30157460]; bisphenol A [PMID 30903817, 34186270]; bisphenol F [PMID 34186270]; bortezomib [PMID 20977926]; cadmium atom [PMID 24376830]; cisplatin [PMID 27392435]; cobalt dichloride [PMID 19320972]; copper(II) sulfate [PMID 19549813]; coumestrol [PMID 19167446]; cyclosporin A [PMID 20106945, 25562108]; dioxygen [PMID 26516004]; disulfiram [PMID 24690739]; formaldehyde [PMID 27664576]; genistein [PMID 18847459]; hydralazine [PMID 17183730]; iron dichloride [PMID 35984750].
THEM6 is affected by ivermectin [PMID 32959892]; lipopolysaccharide [PMID 35811015]; perfluorooctanoic acid [PMID 26879310]; sodium arsenite [PMID 29361514, 34032870]; tert-butyl hydroperoxide [PMID 15336504]; urethane [PMID 28818685]; valproic acid [PMID 17183730, 25979313, 29154799].
THEM6 is in a complex with ESR1.